Organism: Homo sapiens
Source: CollecTRI2
Regulator class: candidate transcription cofactor
Content: signed links from curated resources and from text mining of abstracts (ExTRI2); counts in brackets are statements of an increase or a decrease

Activated targets (8):
- CCND1 (cyclin D1): ExTRI2; PMID 26660958
- CTNNB1 (catenin beta 1): ExTRI2; PMID 26660958
- MAP2K1 (mitogen-activated protein kinase kinase 1): ExTRI2; PMID 22495818
- MMP2 (matrix metallopeptidase 2): ExTRI2 (3 up, 1 down); PMID 30499104, 22495818
- MYC (MYC proto-oncogene, bHLH transcription factor): ExTRI2; PMID 26660958
- NANOG (Nanog homeobox): ExTRI2; PMID 26445504
- POU5F1 (POU class 5 homeobox 1): ExTRI2; PMID 26445504
- SNAI1 (snail family transcriptional repressor 1): ExTRI2; PMID 27662245

Repressed targets (4):
- MMP9 (matrix metallopeptidase 9): ExTRI2; PMID 27662245
- CDK4 (cyclin dependent kinase 4): ExTRI2; PMID 35483529
- HBP1 (HMG-box transcription factor 1): ExTRI2 (0 up, 3 down); PMID 26660958
- CDH1 (cadherin 1): ExTRI2 (1 up, 4 down); PMID 36072467, 26660958, 27662245

Targets with no sign in the literature, given a positive sign by the database's default rules (3):
- NF2 (NF2, moesin-ezrin-radixin like (MERLIN) tumor suppressor): ExTRI2; PMID 22495818
- GRB2 (growth factor receptor bound protein 2): ExTRI2; PMID 22495818
- RNASE3 (ribonuclease A family member 3): ExTRI2; PMID 7930947, 6717597, 11117271

Regulator: MED28 (mediator complex subunit 28)
